Egfr
Organism: Mus musculus
Protein name: Epidermal growth factor receptor

Receptors in cell-cell communication lists:
- Areg (Amphiregulin): listed by Baccin 2020, OmniPath ligrecextra; most lists have ligand and receptor the other way round; membrane ligand; curators' verdict: not expressed; PMID 16713569, 10085134
- Egf (Pro-epidermal growth factor): listed by Baccin 2020, OmniPath ligrecextra; most lists have ligand and receptor the other way round; membrane ligand; curators' verdict: not expressed; PMID 12297050, 3494473, 25241761, 21822280, 11684674, 26280537, 15837620, 10970856, 9135143, 15620700, 19531499, 25453753, 12620237, 18270696, 34846302, 23597562, 10788520, 16274239, 10085134, 17697999, 8663535, 9725626, 6289330, 2790960, 12093292, 17145710, 25080504, 20837704, 15950906, 35232398, 28988771, 30083275, 8420971, 36781849, 18427122, 21439278, 18271526, 8413296
- Epgn (Epigen): listed by Baccin 2020, OmniPath ligrecextra; most lists have ligand and receptor the other way round; membrane ligand; curators' verdict: not expressed; PMID 28988771
- Anxa1 (Annexin A1): listed by Baccin 2020; most lists have ligand and receptor the other way round; membrane ligand; curators' verdict: incorrect
- Cdh1 (Cadherin-1): listed by Baccin 2020; most lists have ligand and receptor the other way round; membrane ligand; curators' verdict: not expressed
- Icam1 (Intercellular adhesion molecule 1): listed by Baccin 2020; most lists have ligand and receptor the other way round; membrane ligand; curators' verdict: incorrect
- L1cam (Neural cell adhesion molecule L1): listed by Baccin 2020; most lists have ligand and receptor the other way round; membrane ligand; curators' verdict: incorrect